Hydrogen Peroxide (part 19 of 23)
Homo sapiens, Comparative Toxicogenomics Database, MeSH D006861

- [desmethylnaproxen results in increased susceptibility to Hydrogen Peroxide] which results in increased positive regulation of cell death, in HL-60 Cells (PMID 28754375)
- [Diclofenac results in increased susceptibility to Hydrogen Peroxide] which results in increased positive regulation of cell death, in HL-60 Cells (PMID 28754375)
- diphenoquinone analog inhibits the reaction [Hydrogen Peroxide results in increased positive regulation of cell death], in Neural Stem Cells, Cell Line, Tumor, Mitochondria (PMID 30229906)
- diphenyleneiodonium inhibits the reaction [Hydrogen Peroxide results in increased positive regulation of cell death], in Neural Stem Cells, Cell Line, Tumor, Mitochondria (PMID 30229906)
- ESRRA protein inhibits the reaction [Hydrogen Peroxide results in increased positive regulation of cell death], in Bone and Bones, Cell Line, Tumor (PMID 24967384)
- GLS2 protein affects the reaction [Hydrogen Peroxide results in increased positive regulation of cell death], in Neuroglia, Cell Line, Tumor (PMID 24276018)
- GLS protein inhibits the reaction [Hydrogen Peroxide results in increased positive regulation of cell death], in Neuroglia, Cell Line, Tumor (PMID 24276018)
- Hydrogen Peroxide promotes the reaction [Humic Substances results in increased positive regulation of cell death], in Human Umbilical Vein Endothelial Cells, Cells, Cultured (PMID 23042718)
- Hydrogen Peroxide results in increased positive regulation of cell death, in MCF-7 Cells (PMID 9582369)
- Hydrogen Peroxide results in increased positive regulation of cell death, in Human Umbilical Vein Endothelial Cells (PMID 25305479)
- Hydrogen Peroxide results in increased positive regulation of cell death, in Neuroepithelial Cells, Cell Line, Tumor (PMID 25693864)
- Hydrogen Peroxide results in increased positive regulation of cell death, in HL-60 Cells (PMID 26102013)
- Hydrogen Peroxide results in increased positive regulation of cell death, in Bone and Bones, Cell Line, Tumor (PMID 24967384)
- Hydrogen Peroxide results in increased positive regulation of cell death, in Colon, Cell Line, Tumor (PMID 25030372)
- Hydrogen Peroxide results in increased positive regulation of cell death, in Hep G2 Cells (PMID 26879219)
- Hydrogen Peroxide results in increased positive regulation of cell death, in Neuroglia, Cell Line, Tumor (PMID 24276018)
- Hydrogen Peroxide results in increased positive regulation of cell death, in Neural Stem Cells, Cell Line, Tumor (PMID 19038359, 21215799)
- Hydrogen Peroxide results in increased positive regulation of cell death, in Fetus, Lung, Fibroblasts, Cell Line (PMID 21215799)
- Hydrogen Peroxide results in increased positive regulation of cell death, in Kidney Tubules, Epithelial Cells, Cell Line (PMID 27655674)
- Hydrogen Peroxide results in increased positive regulation of cell death, in Pulmonary Alveoli, Epithelial Cells, Cells, Cultured (PMID 30684454)
- Hydrogen Peroxide results in increased positive regulation of cell death, in Neural Stem Cells, Cell Line, Tumor, Mitochondria (PMID 30229906)
- Hydrogen Peroxide results in increased positive regulation of cell death, in Aorta, Endothelial Cells, Cells, Cultured (PMID 31935365)
- Hydrogen Peroxide results in increased positive regulation of cell death, in HaCaT Cells (PMID 38848825)
- [Hydrogen Peroxide results in increased susceptibility to 4'-hydroxydiclofenac] which results in increased positive regulation of cell death, in HL-60 Cells (PMID 28754375)
- [Hydrogen Peroxide results in increased susceptibility to 5-hydroxydiclofenac] which results in increased positive regulation of cell death, in HL-60 Cells (PMID 28754375)
- [Hydrogen Peroxide results in increased susceptibility to 5-hydroxyindomethacin] which results in increased positive regulation of cell death, in HL-60 Cells (PMID 28754375)
- [Hydrogen Peroxide results in increased susceptibility to Diclofenac] which results in increased positive regulation of cell death, in HL-60 Cells (PMID 28754375)
- [Hydrogen Peroxide results in increased susceptibility to Indomethacin metabolite] which results in increased positive regulation of cell death, in HL-60 Cells (PMID 28754375)
- hyperoside inhibits the reaction [Hydrogen Peroxide results in increased positive regulation of cell death], in HaCaT Cells (PMID 38848825)
- [Indomethacin metabolite results in increased susceptibility to Hydrogen Peroxide] which results in increased positive regulation of cell death, in HL-60 Cells (PMID 28754375)
- Linoleic Acid metabolite inhibits the reaction [Hydrogen Peroxide results in increased positive regulation of cell death], in Hep G2 Cells (PMID 26879219)
- N,N,N',N'-tetrakis(2-pyridylmethyl)ethylenediamine inhibits the reaction [Hydrogen Peroxide results in increased positive regulation of cell death], in Neural Stem Cells, Cell Line, Tumor, Mitochondria (PMID 30229906)
- N-(oxo-5,6-dihydrophenanthridin-2-yl)-N,N-dimethylacetamide hydrochloride inhibits the reaction [Hydrogen Peroxide results in increased positive regulation of cell death], in Neural Stem Cells, Cell Line, Tumor, Mitochondria (PMID 30229906)
- Oxygen deficiency promotes the reaction [Hydrogen Peroxide results in increased positive regulation of cell death], in Colon, Cell Line, Tumor (PMID 25030372)
- Plant Extracts inhibits the reaction [Hydrogen Peroxide results in increased positive regulation of cell death], in Human Umbilical Vein Endothelial Cells (PMID 25305479)
- Polysaccharides inhibits the reaction [Hydrogen Peroxide results in increased positive regulation of cell death], in Human Umbilical Vein Endothelial Cells (PMID 25305479)
- pyrazolanthrone inhibits the reaction [Hydrogen Peroxide results in increased positive regulation of cell death], in Hep G2 Cells (PMID 28213291)
- Resveratrol inhibits the reaction [Hydrogen Peroxide results in increased positive regulation of cell death], in Fetus, Lung, Fibroblasts, Cell Line (PMID 21215799)
- Resveratrol inhibits the reaction [Hydrogen Peroxide results in increased positive regulation of cell death], in Neural Stem Cells, Cell Line, Tumor (PMID 21215799)
- SB 203580 inhibits the reaction [Hydrogen Peroxide results in increased positive regulation of cell death], in Hep G2 Cells (PMID 28213291)
- setanaxib inhibits the reaction [Hydrogen Peroxide results in increased positive regulation of cell death], in Neural Stem Cells, Cell Line, Tumor, Mitochondria (PMID 30229906)
- SOD2 protein inhibits the reaction [Hydrogen Peroxide results in increased positive regulation of cell death], in MCF-7 Cells (PMID 9582369)
- SOD2 protein promotes the reaction [Resveratrol inhibits the reaction [Hydrogen Peroxide results in increased positive regulation of cell death]], in Fetus, Lung, Fibroblasts, Cell Line (PMID 21215799)
- Taurine inhibits the reaction [Hydrogen Peroxide results in increased positive regulation of cell death], in HL-60 Cells (PMID 26102013)
- zinc protoporphyrin inhibits the reaction [2''-galloylhyperin inhibits the reaction [Hydrogen Peroxide results in increased positive regulation of cell death]], in Hep G2 Cells (PMID 28213291)
- epigallocatechin gallate promotes the reaction [Warfarin inhibits the reaction [Hydrogen Peroxide results in increased positive regulation of cell population proliferation]], in Human Umbilical Vein Endothelial Cells (PMID 36162953)
- HIF1A protein promotes the reaction [epigallocatechin gallate promotes the reaction [Warfarin inhibits the reaction [Hydrogen Peroxide results in increased positive regulation of cell population proliferation]]], in Human Umbilical Vein Endothelial Cells (PMID 36162953)
- Hydrogen Peroxide results in decreased positive regulation of cell population proliferation, in Human Umbilical Vein Endothelial Cells (PMID 24107596)
- Hydrogen Peroxide results in decreased positive regulation of cell population proliferation, in HeLa Cells (PMID 27694308)
- [Hydrogen Peroxide results in increased abundance of Reactive Oxygen Species] which results in increased positive regulation of cell population proliferation, in MCF-7 Cells (PMID 24489904)
- Hydrogen Peroxide results in increased positive regulation of cell population proliferation, in Human Umbilical Vein Endothelial Cells (PMID 36162953)
- MIR126 mRNA inhibits the reaction [Hydrogen Peroxide results in decreased positive regulation of cell population proliferation], in Human Umbilical Vein Endothelial Cells (PMID 24107596)
- PARP1 protein inhibits the reaction [Hydrogen Peroxide results in decreased positive regulation of cell population proliferation], in HeLa Cells (PMID 27694308)
- PIK3R2 protein promotes the reaction [Hydrogen Peroxide results in decreased positive regulation of cell population proliferation], in Human Umbilical Vein Endothelial Cells (PMID 24107596)
- Resveratrol inhibits the reaction [Hydrogen Peroxide results in decreased positive regulation of cell population proliferation], in Human Umbilical Vein Endothelial Cells (PMID 24107596)
- Warfarin inhibits the reaction [Hydrogen Peroxide results in increased positive regulation of cell population proliferation], in Human Umbilical Vein Endothelial Cells (PMID 36162953)
- Wortmannin inhibits the reaction [MIR126 mRNA inhibits the reaction [Hydrogen Peroxide results in decreased positive regulation of cell population proliferation]], in Human Umbilical Vein Endothelial Cells (PMID 24107596)
- Wortmannin promotes the reaction [PIK3R2 protein promotes the reaction [Hydrogen Peroxide results in decreased positive regulation of cell population proliferation]], in Human Umbilical Vein Endothelial Cells (PMID 24107596)
- [Hydrogen Peroxide co-treated with Warfarin] results in increased positive regulation of cellular response to oxidative stress, in Human Umbilical Vein Endothelial Cells (PMID 36162953)
- 2-(2,6-dimethylmorpholin-4-yl)-N-(5-(6-morpholin-4-yl-4-oxo-4H-pyran-2-yl)-9H-thioxanthen-2-yl)acetamide inhibits the reaction [Hydrogen Peroxide results in increased positive regulation of cellular senescence], in Fetus, Cerebellum, Astrocytes, Cells, Cultured (PMID 32949572)
- (5-(2,4-bis((3S)-3-methylmorpholin-4-yl)pyrido(2,3-d)pyrimidin-7-yl)-2-methoxyphenyl)methanol inhibits the reaction [Hydrogen Peroxide results in increased positive regulation of cellular senescence], in Fetus, Cerebellum, Astrocytes, Cells, Cultured (PMID 32949572)
- Hydrogen Peroxide results in increased positive regulation of cellular senescence, in Endothelial Progenitor Cells, Cells, Cultured (PMID 30139380)
- Hydrogen Peroxide results in increased positive regulation of cellular senescence, in Fetus, Cerebellum, Astrocytes, Cells, Cultured (PMID 32949572)
- N-(oxo-5,6-dihydrophenanthridin-2-yl)-N,N-dimethylacetamide hydrochloride inhibits the reaction [Hydrogen Peroxide results in increased positive regulation of cellular senescence], in Endothelial Progenitor Cells, Cells, Cultured (PMID 30139380)
- SIRT1 protein promotes the reaction [N-(oxo-5,6-dihydrophenanthridin-2-yl)-N,N-dimethylacetamide hydrochloride inhibits the reaction [Hydrogen Peroxide results in increased positive regulation of cellular senescence]], in Endothelial Progenitor Cells, Cells, Cultured (PMID 30139380)
- Cannabidiol inhibits the reaction [Hydrogen Peroxide results in increased positive regulation of cysteine-type endopeptidase activity involved in apoptotic process], in Skin, Keratinocytes, Cell Line (PMID 33955754)
- kukoamine B inhibits the reaction [Hydrogen Peroxide results in increased positive regulation of cysteine-type endopeptidase activity involved in apoptotic process], in Neurons, Cell Line, Tumor (PMID 26164594)
- bergenin inhibits the reaction [Hydrogen Peroxide results in increased positive regulation of cytolysis], in Nucleus Pulposus, Cells, Cultured (PMID 34499403)
- Hydrogen Peroxide results in increased positive regulation of cytolysis, in Human Umbilical Vein Endothelial Cells (PMID 18239155)
- Hydrogen Peroxide results in increased positive regulation of cytolysis, in Nucleus Pulposus, Cells, Cultured (PMID 34499403)
- Hydrogen Peroxide results in increased positive regulation of cytolysis, in Granulosa Cells, Cell Line, Tumor (PMID 36114797)
- kurarinone inhibits the reaction [Hydrogen Peroxide results in increased positive regulation of cytolysis], in Granulosa Cells, Cell Line, Tumor (PMID 36114797)
- PPARG protein promotes the reaction [bergenin inhibits the reaction [Hydrogen Peroxide results in increased positive regulation of cytolysis]], in Nucleus Pulposus, Cells, Cultured (PMID 34499403)
- 1-Methyl-4-phenylpyridinium promotes the reaction [Hydrogen Peroxide results in increased positive regulation of cytosolic calcium ion concentration], in Neural Stem Cells, Cell Line, Tumor (PMID 27957685)
- 2''-galloylhyperin inhibits the reaction [Hydrogen Peroxide results in increased positive regulation of cytosolic calcium ion concentration], in Hep G2 Cells (PMID 28213291)
- 4-amylcinnamoylanthranilic acid inhibits the reaction [Hydrogen Peroxide results in increased positive regulation of cytosolic calcium ion concentration], in Neural Stem Cells, Cell Line, Tumor (PMID 27957685)
- Acetylcysteine inhibits the reaction [1-Methyl-4-phenylpyridinium promotes the reaction [Hydrogen Peroxide results in increased positive regulation of cytosolic calcium ion concentration]], in Neural Stem Cells, Cell Line, Tumor (PMID 27957685)
- Flufenamic Acid inhibits the reaction [1-Methyl-4-phenylpyridinium promotes the reaction [Hydrogen Peroxide results in increased positive regulation of cytosolic calcium ion concentration]], in Neural Stem Cells, Cell Line, Tumor (PMID 27957685)
- Flufenamic Acid inhibits the reaction [Hydrogen Peroxide results in increased positive regulation of cytosolic calcium ion concentration], in Neural Stem Cells, Cell Line, Tumor (PMID 27957685)
- Hydrogen Peroxide results in increased positive regulation of cytosolic calcium ion concentration, in Hep G2 Cells (PMID 28213291)
- Hydrogen Peroxide results in increased positive regulation of cytosolic calcium ion concentration, in Neural Stem Cells, Cell Line, Tumor (PMID 27957685)
- Resveratrol inhibits the reaction [1-Methyl-4-phenylpyridinium promotes the reaction [Hydrogen Peroxide results in increased positive regulation of cytosolic calcium ion concentration]], in Neural Stem Cells, Cell Line, Tumor (PMID 27957685)
- TRPM2 protein promotes the reaction [1-Methyl-4-phenylpyridinium promotes the reaction [Hydrogen Peroxide results in increased positive regulation of cytosolic calcium ion concentration]], in Neural Stem Cells, Cell Line, Tumor (PMID 27957685)
- Hydrogen Peroxide results in increased positive regulation of DNA catabolic process, in K562 Cells (PMID 21751221)
- Hydrogen Peroxide results in increased positive regulation of DNA catabolic process, in Skin, Epithelial Cells, Cell Line, Tumor (PMID 32229109)
- Hydrogen Peroxide results in increased positive regulation of DNA catabolic process, in MCF-7 Cells, Spheroids, Cellular (PMID 35710092)
- Quinic Acid analog inhibits the reaction [Hydrogen Peroxide results in increased positive regulation of DNA catabolic process], in K562 Cells (PMID 21751221)
- Ascorbic Acid inhibits the reaction [Hydrogen Peroxide results in decreased positive regulation of glutathione peroxidase activity], in Human Umbilical Vein Endothelial Cells (PMID 25305479)
- Hydrogen Peroxide results in decreased positive regulation of glutathione peroxidase activity, in Human Umbilical Vein Endothelial Cells (PMID 25305479)
- Plant Extracts inhibits the reaction [Hydrogen Peroxide results in decreased positive regulation of glutathione peroxidase activity], in Human Umbilical Vein Endothelial Cells (PMID 25305479)
- Polysaccharides inhibits the reaction [Hydrogen Peroxide results in decreased positive regulation of glutathione peroxidase activity], in Human Umbilical Vein Endothelial Cells (PMID 25305479)
- Hydrogen Peroxide results in decreased positive regulation of histone H3-K14 acetylation, in Kidney Tubules, Epithelial Cells, Cell Line (PMID 27655674)
- Hydrogen Peroxide results in increased positive regulation of histone H3-K27 trimethylation, in Kidney Tubules, Epithelial Cells, Cell Line (PMID 27655674)
- Hydrogen Peroxide results in decreased positive regulation of histone H3-K9 acetylation, in Kidney Tubules, Epithelial Cells, Cell Line (PMID 27655674)
- Acetylcysteine inhibits the reaction [[Curcumin results in increased positive regulation of hydrogen peroxide biosynthetic process] which results in increased secretion of Hydrogen Peroxide], in Monocytes, Cell Line (PMID 18357586)
- [Curcumin results in increased positive regulation of hydrogen peroxide biosynthetic process] which results in increased secretion of Hydrogen Peroxide, in Monocytes, Cell Line (PMID 18357586)
- [GSK3235025 results in decreased expression of PRMT5 protein] inhibits the reaction [[Oxygen deficiency results in increased positive regulation of hydrogen peroxide biosynthetic process] which results in increased abundance of Hydrogen Peroxide], in Kidney (PMID 31885778)
- [ME-344 results in increased positive regulation of hydrogen peroxide biosynthetic process] which results in increased abundance of Hydrogen Peroxide, in Lung, Cell Line, Tumor (PMID 27255112)
- [Oxygen deficiency results in increased positive regulation of hydrogen peroxide biosynthetic process] which results in increased abundance of Hydrogen Peroxide, in Kidney (PMID 31885778)
- [[Vehicle Emissions results in increased abundance of Particulate Matter] which results in increased positive regulation of hydrogen peroxide biosynthetic process] which results in increased abundance of Hydrogen Peroxide, in Lung, Epithelial Cells, Fibroblasts, Cells, Cultured (PMID 32525552)
- Catechin inhibits the reaction [Hydrogen Peroxide results in increased positive regulation of hydrogen peroxide-induced cell death], in Kidney Tubules, Proximal, Cell Line (PMID 35883890)
- Hydrogen Peroxide results in increased positive regulation of hydrogen peroxide-induced cell death, in Kidney Tubules, Proximal, Cell Line (PMID 35883890)
- Hydrogen Peroxide results in increased positive regulation of hydrogen peroxide-induced cell death, in Precursor Cells, B-Lymphoid, Cell Line, Tumor (PMID 32023790)
- NFE2L2 protein inhibits the reaction [Hydrogen Peroxide results in increased positive regulation of hydrogen peroxide-induced cell death], in Precursor Cells, B-Lymphoid, Cell Line, Tumor (PMID 32023790)
- procyanidin B1 inhibits the reaction [Hydrogen Peroxide results in increased positive regulation of hydrogen peroxide-induced cell death], in Kidney Tubules, Proximal, Cell Line (PMID 35883890)
- procyanidin B2 inhibits the reaction [Hydrogen Peroxide results in increased positive regulation of hydrogen peroxide-induced cell death], in Kidney Tubules, Proximal, Cell Line (PMID 35883890)
- Hydrogen Peroxide affects positive regulation of hydrogen peroxide-mediated programmed cell death, in T-Lymphocytes, Cells, Cultured (PMID 23829535)
- Resveratrol inhibits the reaction [Hydrogen Peroxide affects positive regulation of hydrogen peroxide-mediated programmed cell death], in T-Lymphocytes, Cells, Cultured (PMID 23829535)
- Hydrogen Peroxide results in increased positive regulation of intrinsic apoptotic signaling pathway, in Hep G2 Cells (PMID 28341137)
- piperine promotes the reaction [Hydrogen Peroxide results in increased positive regulation of intrinsic apoptotic signaling pathway], in Hep G2 Cells (PMID 28341137)
- barberry root inhibits the reaction [Hydrogen Peroxide results in increased positive regulation of intrinsic apoptotic signaling pathway in response to hydrogen peroxide], in Cell Line, Tumor (PMID 36186093)
- Berberine inhibits the reaction [Hydrogen Peroxide results in increased positive regulation of intrinsic apoptotic signaling pathway in response to hydrogen peroxide], in Cell Line, Tumor (PMID 36186093)
- Cannabidiol inhibits the reaction [Hydrogen Peroxide results in increased positive regulation of intrinsic apoptotic signaling pathway in response to hydrogen peroxide], in Skin, Keratinocytes, Cell Line (PMID 33955754)
- homoeriodictyol inhibits the reaction [Hydrogen Peroxide results in increased positive regulation of intrinsic apoptotic signaling pathway in response to hydrogen peroxide], in Umbilical Veins, Endothelial Cells, Cell Line, Mitochondria (PMID 29902531)
- Hydrogen Peroxide results in increased positive regulation of intrinsic apoptotic signaling pathway in response to hydrogen peroxide, in Umbilical Veins, Endothelial Cells, Cell Line, Mitochondria (PMID 29902531)
- Hydrogen Peroxide results in increased positive regulation of intrinsic apoptotic signaling pathway in response to hydrogen peroxide, in Cell Line, Tumor (PMID 36186093)
- Hydrogen Peroxide results in increased positive regulation of intrinsic apoptotic signaling pathway in response to hydrogen peroxide, in Prostate, Stromal Cells, Cell Line (PMID 28112004)
- torularhodin inhibits the reaction [Hydrogen Peroxide results in increased positive regulation of intrinsic apoptotic signaling pathway in response to hydrogen peroxide], in Prostate, Stromal Cells, Cell Line (PMID 28112004)
- torulene inhibits the reaction [Hydrogen Peroxide results in increased positive regulation of intrinsic apoptotic signaling pathway in response to hydrogen peroxide], in Prostate, Stromal Cells, Cell Line (PMID 28112004)
- caffeoylquinic acid inhibits the reaction [Hydrogen Peroxide results in increased positive regulation of JNK cascade], in Colon, Intestinal Mucosa, Cell Line (PMID 34741589)
- Hydrogen Peroxide results in increased positive regulation of JNK cascade, in Colon, Intestinal Mucosa, Cell Line (PMID 34741589)
- 2''-galloylhyperin inhibits the reaction [Hydrogen Peroxide results in decreased positive regulation of mitochondrial membrane potential], in Hep G2 Cells (PMID 28213291)
- [4'-hydroxydiclofenac results in increased susceptibility to Hydrogen Peroxide] which results in decreased positive regulation of mitochondrial membrane potential, in HL-60 Cells (PMID 28754375)
- [5-hydroxydiclofenac results in increased susceptibility to Hydrogen Peroxide] which results in decreased positive regulation of mitochondrial membrane potential, in HL-60 Cells (PMID 28754375)
- [Diclofenac results in increased susceptibility to Hydrogen Peroxide] which results in decreased positive regulation of mitochondrial membrane potential, in HL-60 Cells (PMID 28754375)
- GLS2 protein promotes the reaction [Hydrogen Peroxide results in decreased positive regulation of mitochondrial membrane potential], in Neuroglia, Cell Line, Tumor (PMID 24276018)
- GLS protein inhibits the reaction [Hydrogen Peroxide results in decreased positive regulation of mitochondrial membrane potential], in Neuroglia, Cell Line, Tumor (PMID 24276018)
- Hydrogen Peroxide results in decreased positive regulation of mitochondrial membrane potential (PMID 25693864)
- Hydrogen Peroxide results in decreased positive regulation of mitochondrial membrane potential, in Neuroglia, Cell Line, Tumor (PMID 24276018)
- Hydrogen Peroxide results in decreased positive regulation of mitochondrial membrane potential, in Hep G2 Cells (PMID 28213291)
- Hydrogen Peroxide results in decreased positive regulation of mitochondrial membrane potential, in Retinal Pigment Epithelium, Cell Line (PMID 30404999)
- [Hydrogen Peroxide results in increased susceptibility to 4'-hydroxydiclofenac] which results in decreased positive regulation of mitochondrial membrane potential, in HL-60 Cells (PMID 28754375)
- [Hydrogen Peroxide results in increased susceptibility to 5-hydroxydiclofenac] which results in decreased positive regulation of mitochondrial membrane potential, in HL-60 Cells (PMID 28754375)
- [Hydrogen Peroxide results in increased susceptibility to 5-hydroxyindomethacin] which results in decreased positive regulation of mitochondrial membrane potential, in HL-60 Cells (PMID 28754375)
- [Hydrogen Peroxide results in increased susceptibility to Diclofenac] which results in decreased positive regulation of mitochondrial membrane potential, in HL-60 Cells (PMID 28754375)
- Melatonin inhibits the reaction [Hydrogen Peroxide results in decreased positive regulation of mitochondrial membrane potential], in Retinal Pigment Epithelium, Cell Line (PMID 30404999)
- MTNR1A mRNA promotes the reaction [Melatonin inhibits the reaction [Hydrogen Peroxide results in decreased positive regulation of mitochondrial membrane potential]], in Retinal Pigment Epithelium, Cell Line (PMID 30404999)
- Hydrogen Peroxide results in increased positive regulation of NAD+ ADP-ribosyltransferase activity, in Keratinocytes, Cell Line (PMID 26383632)
- Hydrogen Peroxide results in increased positive regulation of NAD+ ADP-ribosyltransferase activity, in HeLa Cells (PMID 27694308)
- Hydrogen Peroxide results in increased positive regulation of NAD+ ADP-ribosyltransferase activity, in A549 Cells (PMID 15976037)
- Hydrogen Peroxide results in increased positive regulation of NAD+ ADP-ribosyltransferase activity, in Bone and Bones, Cell Line, Tumor (PMID 22940495)
- Hydrogen Peroxide results in increased positive regulation of NAD+ ADP-ribosyltransferase activity, in Neural Stem Cells, Cell Line, Tumor (PMID 27515310)
- Hydrogen Peroxide results in increased positive regulation of NAD+ ADP-ribosyltransferase activity, in Neuroglia, Cell Line, Tumor (PMID 27515310)
- [Hydrogen Peroxide results in increased positive regulation of NAD+ ADP-ribosyltransferase activity] which results in decreased abundance of NAD, in HeLa Cells (PMID 27694308)
- [Hydrogen Peroxide results in increased positive regulation of NAD+ ADP-ribosyltransferase activity] which results in increased abundance of Poly Adenosine Diphosphate Ribose, in HeLa Cells (PMID 27694308)
- [Hydrogen Peroxide results in increased positive regulation of NAD+ ADP-ribosyltransferase activity] which results in increased chemical synthesis of Poly Adenosine Diphosphate Ribose, in A549 Cells (PMID 15976037)
- N-(oxo-5,6-dihydrophenanthridin-2-yl)-N,N-dimethylacetamide hydrochloride inhibits the reaction [Hydrogen Peroxide results in increased positive regulation of NAD+ ADP-ribosyltransferase activity], in A549 Cells (PMID 15976037)
- N-(oxo-5,6-dihydrophenanthridin-2-yl)-N,N-dimethylacetamide hydrochloride inhibits the reaction [[Hydrogen Peroxide results in increased positive regulation of NAD+ ADP-ribosyltransferase activity] which results in increased chemical synthesis of Poly Adenosine Diphosphate Ribose], in A549 Cells (PMID 15976037)
- olaparib inhibits the reaction [Hydrogen Peroxide results in increased positive regulation of NAD+ ADP-ribosyltransferase activity], in Neural Stem Cells, Cell Line, Tumor (PMID 27515310)
- olaparib inhibits the reaction [Hydrogen Peroxide results in increased positive regulation of NAD+ ADP-ribosyltransferase activity], in Neuroglia, Cell Line, Tumor (PMID 27515310)
- PARG mRNA inhibits the reaction [Hydrogen Peroxide results in increased positive regulation of NAD+ ADP-ribosyltransferase activity], in Bone and Bones, Cell Line, Tumor (PMID 22940495)
- PARP1 mRNA promotes the reaction [Hydrogen Peroxide results in increased positive regulation of NAD+ ADP-ribosyltransferase activity], in Bone and Bones, Cell Line, Tumor (PMID 22940495)
- rucaparib inhibits the reaction [Hydrogen Peroxide results in increased positive regulation of NAD+ ADP-ribosyltransferase activity], in Neural Stem Cells, Cell Line, Tumor (PMID 27515310)
- rucaparib inhibits the reaction [Hydrogen Peroxide results in increased positive regulation of NAD+ ADP-ribosyltransferase activity], in Neuroglia, Cell Line, Tumor (PMID 27515310)
- veliparib inhibits the reaction [Hydrogen Peroxide results in increased positive regulation of NAD+ ADP-ribosyltransferase activity], in Keratinocytes, Cell Line (PMID 26383632)
- veliparib inhibits the reaction [Hydrogen Peroxide results in increased positive regulation of NAD+ ADP-ribosyltransferase activity], in HeLa Cells (PMID 27694308)
- veliparib inhibits the reaction [[Hydrogen Peroxide results in increased positive regulation of NAD+ ADP-ribosyltransferase activity] which results in decreased abundance of NAD], in HeLa Cells (PMID 27694308)
- veliparib inhibits the reaction [[Hydrogen Peroxide results in increased positive regulation of NAD+ ADP-ribosyltransferase activity] which results in increased abundance of Poly Adenosine Diphosphate Ribose], in HeLa Cells (PMID 27694308)
- Hydrogen Peroxide results in increased positive regulation of NAD metabolic process, in Keratinocytes, Cell Line (PMID 26383629)
- Hydrogen Peroxide results in increased positive regulation of NAD metabolic process, in Hep G2 Cells (PMID 29317476)
